LXRs regulate gene expression linked to cholesterol transport and efflux (part 2 of 2)

Organism: Homo sapiens
Source: Reactome R-HSA-9029569

Part of: LXR-mediated signaling

Steps, following the curated links (steps without a link are placed after those that make their inputs), 40 in all:

Reaction 21: LXR binds the APOC1 gene
Ligand-activated liver X receptors (LXRα, NR1H3 and LXRβ NR1H2) induce expression of a cluster of apolipoprotein genes APOE, APOC1, APOC2 and APOC4 in both human and mouse macrophages (Mak PA et al. 2002). Induction was attenuated or abolished in macrophages derived from LXR α/β-/- mice. Studies with reporter genes suggest that the LXR response element (LXRE) in the distal multienhancer regions ME.1 and ME.2 are necessary for the expression of this gene cluster (Mak PA et al. 2002). These secreted apolipoproteins regulate lipid transport and catabolism. In particular, APOC1
has been suggested to serve as an inhibitor of cholesteryl ester transfer protein (CETP) activity to impact cholesterol distribution among lipoprotein particles (Gautier T et al. 2000).
Inputs: APOC1 gene + LXR:RXR + LXR ligand
Outputs: LXR:RXR:LXR ligand:APOC1 gene
Location: nucleoplasm
Where:
  LXR:RXR = any of NR1H2:RXRA, NR1H3:RXRB, NR1H3:RXRA
  NR1H2:RXRA = complex of RXRA, NR1H2
  NR1H3:RXRB = complex of RXRB, NR1H3
  NR1H3:RXRA = complex of RXRA, NR1H3
  LXR ligand = any of 24(S),25-EC, 22R-hydroxycholesterol, Cerebrosterol, 27-OH-CHOL
  24(S),25-EC = 24(S),25-epoxycholesterol
  22R-hydroxycholesterol = (22R)-22-hydroxycholesterol
  Cerebrosterol = (24S)-24-hydroxycholesterol
  27-OH-CHOL = (25R)-cholest-5-ene-3beta,26-diol
  LXR:RXR:LXR ligand:APOC1 gene = complex of APOC1 gene, LXR:RXR, LXR ligand
Evidence (PubMed): 12032151, 10978346
Next: step 22

Reaction 22: Expression of APOC1 regulated by NR1H2 or NR1H3
The APOC1 gene is transcribed to yield mRNA and the mRNA is translated to yield protein.
Ligand-activated liver X receptors (LXRα, NR1H3 and LXRβ NR1H2) induce expression of a cluster of apolipoprotein genes APOE, APOC1, APOC2 and APOC4 in both human and mouse macrophages (Mak PA et al. 2002). Induction of APOC2 mRNA was attenuated or abolished in macrophages derived from LXR α/β-/- mice (Mak PA et al. 2002).
Inputs: APOC1 gene [nucleoplasm]
Outputs: APOC1 [extracellular region]
Activators (+): LXR:RXR:LXR ligand:APOC1 gene [nucleoplasm]
Evidence (PubMed): 12032151

Reaction 23: LXR binds the APOC2 gene
Natural and synthetic ligands of liver X receptors (LXRα, NR1H3 and LXRβ, NR1H2) induced expression of a cluster of apolipoprotein genes APOE, APOC1, APOC2 and APOC4 in both human and mouse macrophages (Mak PA et al. 2002). The induction of all four mRNAs was greatly attenuated in peritoneal macrophages derived from LXR α/β-/- mice (Mak PA et al. 2002). Cell reporter assays suggest that the LXR response elements (LXRE) in the multienhancer regions ME.1 and ME.2, which confer tissue-specific expression in macrophages and adipocytes (Shih SJ et al. 2000), are necessary for the expression of this gene cluster (Mak PA et al. 2002). These secreted apolipoproteins regulate lipid transport and catabolism. APOC2 is recognized as an activator of lipoprotein lipase (reviewed in Wolska A et al. 2017). Thus the genetic deficiency of APOC2 results in a phenotype that resembles lipoprotein lipase deficiency, and is aptly called hyperlipoproteinemia type IB. Individuals lacking APOC2 exhibit hyperchylomicronemia and hypertriglyceridemia (reviewed in Wolska A et al. 2017).
Inputs: LXR:RXR + LXR ligand + apoC-II (APOC2) (DNA)
Outputs: LXR:RXR:LXR ligand:APOC2 gene
Location: nucleoplasm
Where:
  LXR:RXR:LXR ligand:APOC2 gene = complex of LXR:RXR, LXR ligand, apoC-II (APOC2) (DNA)
Evidence (PubMed): 12032151, 10893248, 29100061
Next: step 24

Reaction 24: Expression of APOC2 regulated by NR1H2 or NR1H3
The APOC2 gene is transcribed to yield mRNA and the mRNA is translated to yield protein.
Ligand-activated liver X receptors (LXRα, NR1H3 and LXRβ NR1H2) induce expression of a cluster of apolipoprotein genes APOE, APOC1, APOC2 and APOC4 in both human and mouse macrophages (Mak PA et al. 2002). The induction of all four mRNAs was greatly attenuated in peritoneal macrophages derived from LXR α/β-/- mice (Mak PA et al. 2002). Cel reporter assays suggest that the LXR response elements (LXRE) in the multienhancer regions ME.1 and ME.2, which confer tissue-specific expression in macrophages and adipocytes (Shih SJ et al. 2000), are necessary for the expression of this gene cluster (Mak PA et al. 2002). These secreted apolipoproteins regulate lipid transport and catabolism.
Inputs: apoC-II (APOC2) (DNA) [nucleoplasm]
Outputs: APOC2 [extracellular region]
Activators (+): LXR:RXR:LXR ligand:APOC2 gene [nucleoplasm]
Evidence (PubMed): 12032151, 10893248

Reaction 25: LXR binds the EEPD1 gene
Endonuclease-exonuclease-phosphatase family domain containing 1 (EEPD1/KIAA1706) was identiified as a direct transcriptional target of liver X receptors (LXR alpha (NR1H3) and LXR beta (NR1H2)) in murine bone marrow-derived macrophages (BMDM), J774 macrophages and in human monocyte-like THP-1 cells (Nelson JK et al. 2017). An LXR alpha (NR1H3) ChIP-seq study identified a LXR-response element (LXRE) in intron 2 of EEPD1 gene (Nelson JK et al. 2017; Feldmann R et al. 2013).
Inputs: LXR:RXR + LXR ligand + EEPD1 gene
Outputs: LXR:RXR:LXR ligand:EEPD1 gene
Location: nucleoplasm
Where:
  LXR:RXR:LXR ligand:EEPD1 gene = complex of LXR:RXR, LXR ligand, EEPD1 gene
Evidence (PubMed): 28082258, 23393188
Next: step 26

Reaction 26: Expression of EEPD1 regulated by NR1H2 or NR1H3
The endonuclease-exonuclease-phosphatase family domain containing 1 (EEPD1/KIAA1706) gene is transcribed to yield mRNA and the mRNA is translated to yield protein. EEPD1 was found to localize to the plasma membrane owing to the presence of a myristoylation site in its N terminus (Nelson JK et al. 2017). EEPD1 was identified as a direct transcriptional target of the sterol-responsive nuclear receptors, liver X receptors α (LXRα, NR1H3) and β (LXRβ, NR1H2) in murine bone marrow-derived macrophages and J774 macrophages and in human monocyte-like THP-1 cells (Nelson JK et al. 2017). Induction of EEPD1 by LXRs is tissue-specific and does not occur in HepG2 (liver) or C2C12 (muscle) cells (Nelson JK et al. 2017). Silencing expression of EEPD1 attenuated NR1H2,3 (LXRs)-stimulated apolipoprotein A-I (Apo A1)-dependent cholesterol efflux in THP1 and J774 cells (Nelson JK et al. 2017). Further, the level of cellular ATP-binding cassette transporter (ABCA1) content at the plasma membrane was reduced by 50% in both EEPD1-silenced macrophage cell lines (Nelson JK et al. 2017). ABCA1 is known to mediate the efflux of cellular cholesterol to lipid-free ApoA-I and thus initiates the biogenesis of high-density lipoprotein (HDL) (Reviewed in Phillips M.C. 2018). EEPD1 is thought to promote NR1H2,3-mediated cellular cholesterol efflux in macrophages post-transcriptionally by controlling cellular levels and activity of ABCA1 at the plasma membrane (Nelson JK et al. 2017).
Inputs: EEPD1 gene [nucleoplasm]
Outputs: EEPD1 [plasma membrane]
Activators (+): LXR:RXR:LXR ligand:EEPD1 gene [nucleoplasm]
Evidence (PubMed): 28082258, 29305383

Reaction 27: Oxysterol-induced binding of LXR:RXR to the ABCG1 gene
The ATP binding cassette transporter G1 (ABCG1, formerly called “white” and/or ABC8) exhibits a tissue-specific expression pattern with high expression levels found in macrophage/microglia, lung, brain, spleen, adrenal gland, heart and liver (Croop JM et al 1997; Klucken J et al. 2000). The ABCG1 gene is transcriptionally activated by cholesterol-loading and agonists of liver X receptors (LXRα/NR1H3 and LXRβ/NR1H2) and retinoid X receptors (RXRs) and has been implicated in the efflux of cholesterol to high density lipoprotein (HDL) (Venkateswaran A et al. 2000; Kennedy MA et al. 2001; Ayaori M et al. 2012; Sabol SL et al. 2005; Jakobsson T et al. 2009). Beyond a role in cellular lipid homeostasis, ABCG1 participates in glucose and lipid metabolism by controlling the secretion and activity of insulin and lipoprotein lipase (Olivier M et al. 2012; Sturek JM et al. 2010; Hardy LM et al. 2017). ABCG1 gene has been mapped to chromosome 21q22.3 and multiple human ABCG1 transcripts have been detected resulting from different transcription initiation and alternative mRNA splicing (Croop JM et al 1997; Langmann T et al. 2000; Lorkowski S et al. 2001; Kennedy MA et al. 2001). Although discrepancies were initially found among reports in the literature regarding the structure of the ABCG1 gene, it is now established that the ABCG1 gene is composed of 23 exons encoding a protein that forms a half transporter with 6 transmembrane spanning domains and a single intracellular nucleotide binding domain (NBD) (Langmann T et al. 2000; Kennedy MA et al. 2001; Hardy LM et al. 2017). This NBD domain contains highly conserved Walker A and Walker B motifs and is required for the binding and the hydrolysis of ATP which might provide required energy to transport substrates across the membrane (Cserepes J et al. 2004; Hirayama H et al. 2013; Vaughan AM & Oram JF 2005). Induction of ABCG1 expression by LXR agonists likely involves the presence of multiple LXR response elements (LXRE) throughout the ABCG1 gene (Kennedy MA et al. 2001; Sabol SL et al. 2005; Uehara Y et al. 2007). Electromobility shift assays demonstrated that NR1H3 and RXR alpha bind to two LXREs in intron 7 (Kennedy MA et al. 2001). Another set of two functional LXREs, LXRE-A and LXRE-B, was identified in the first and second introns of the human ABCG1 gene (Sabol SL et al. 2005). Further, studies of the transcriptional activity of truncated human ABCG1 promoter constructs showed that the NR1H2,3:RXR response region (or LXRE) is located in the human ABCG1 promoter A (LXRE-A) between -303 and -233 (Uehara Y et al. 2007).
G-protein pathway suppressor 2 (GPS2) was identified as a co-regulator required for NR1H2,3-induced transcription of the ABCG1 gene in human hepatic HepG2 and macrophage THP-1 cells (Jakobsson T et al. 2009). In macrophages, silencing of GPS2 by RNA interference reduced ABCG1 expression and diminished ABCG1-mediated cholesterol efflux. Chromatin immunoprecipitation analysis and 2-hybrid and protein-protein interaction assays revealed that GPS2 interacted with NR1H2,3:RXR heterodimer at the LXRE of the ABCG1 promoter (Jakobsson T et al. 2009). Chromosome conformation capture assays using the human hepatoma cell line, Huh7, transfected with GPS2-targeting siRNAs showed that GPS2 was required for intrachromosomal communication of the ABCG1 promoter and enhancer triggered by NR1H2,3 activation (Jakobsson T et al. 2009). Further, ligand activation of NR1H2,3 induced two functionally coupled GPS2-dependent processes: (1) receptor recruitment to an ABCG1 promoter/enhancer unit and (2) lysine-specific histone demethylase 1 (KDM1)-dependent H3K9 demethylation (Jakobsson T et al. 2009). The model suggests that the H3K9 methylation imposes a chromatin barrier at certain genomic loci (e.g., ABCG1) that prevents nuclear receptors (NR) (e.g., NR1H2,3) from high-affinity DNA binding (as detected by ChIP assays). Ligand activation in vivo triggers recruitment of KDMs to NRs (in the case of NR1H2,3 via GPS2), thereby facilitating H3K9 demethylation and high-affinity DNA binding (Jakobsson T et al. 2009).
Inputs: ABCG1 gene + GPS2 + LXR:RXR + LXR ligand + KDM1A, KDM1B, KDM3A, KDM4A
Outputs: ABCG1 gene:LXR:RXR:oxysterol:GPS2:KDMs
Location: nucleoplasm
Where:
  KDM1A, KDM1B, KDM3A, KDM4A = any of KDM1A, KDM1B, KDM3A, KDM4A
  ABCG1 gene:LXR:RXR:oxysterol:GPS2:KDMs = complex of ABCG1 gene, GPS2, LXR:RXR, LXR ligand, KDM1A, KDM1B, KDM3A, KDM4A
Evidence (PubMed): 11162488, 11072082, 10799558, 22772754, 10639163, 16024918, 9034316, 23172659, 15994327, 15240127, 11500512, 28869506, 19481530, 16730733, 22353356, 20530872
Next: step 28

Reaction 28: Expression of ABCG1 regulated by NR1H2,3
ATP Binding Cassette Subfamily G Member 1 (ABCG1, formerly called “white” and/or ABCG8) expression is induced upon activation of liver X receptors (LXRα/NR1H3 or LXRβ/NR1H2) (Sabol SL et al. 2005; Beyea MM et al. 2007). The ABCG1 gene has been mapped to chromosome 21q22.3 and multiple human ABCG1 transcripts have been detected resulting from different transcription initiation sites and alternative mRNA splicing (Croop JM et al 1997; Langmann T et al. 2000; Lorkowski S et al. 2001; Kennedy MA et al. 2001). Induction of ABCG1 expression by NR1H2,3 agonists likely involves the presence of multiple LXR response elements (LXRE) through the promoter region of the ABCG1 gene (Kennedy MA et al. 2001; Sabol SL et al. 2005; Uehara Y et al. 2007). Studies in ABCG1 knockout mice revealed that ABCG1 is primarily expressed in macrophages, endothelial cells, and lymphocytes. However, it is also found in Kupffer cells and hepatocytes (Kennedy MA et al. 2005). ABCG1 exhibits a tissue specific expression pattern with high expression levels of ABCG1 found in lung, brain, spleen, adrenal glands, heart and liver (Croop JM et al 1997; Klucken J et al. 2000). ABCG1 plays an important role in cholesterol efflux (Kennedy MA et al. 2005; Wang N et al. 2004). In contrast to ABCA1, which transports cholesterol to lipid-poor apolipoprotein acceptors, ABCG1 transports cholesterol to preformed high-density lipoprotein (HDL) particles. A synergistic relationship between ABCA1 and ABCG1 has been proposed, whereby ABCA1 promotes lipidation of lipid-poor apoproteins and thus generating HDL-like acceptors for ABCG1-mediated cholesterol efflux (Gelissen IC et al. 2006). Beyond a role in cellular lipid homeostasis, ABCG1 participates in glucose and lipid metabolism by controlling the secretion and activity of insulin and lipoprotein lipase (Sturek JM et al. 2010; Olivier M et al. 2012; Hardy LM et al. 2017).
G-protein pathway suppressor 2 (GPS2) was identified as a co-regulator required for NR1H2, NR1H3-induced transcription of the ABCG1 gene in human hepatic HepG2 and macrophage THP-1 cells (Jakobsson T et al. 2009).
Inputs: ABCG1 gene [nucleoplasm]
Outputs: ABCG1 [plasma membrane]
Activators (+): ABCG1 gene:LXR:RXR:oxysterol:GPS2:KDMs [nucleoplasm]
Evidence (PubMed): 11162488, 15210959, 11072082, 10639163, 22772754, 16024918, 9034316, 16054053, 11500512, 17186944, 16357317, 28869506, 19481530, 16730733, 20530872

Reaction 29: LXR binds the APOC4 gene
Apolipoprotein C4 (APOC4) is present in the APOE, APOC1, APOC4 and APOC2-gene cluster which is induced by natural and synthetic ligands of liver X receptors (LXRα, NR1H3 and LXRβ, NR1H2) in both human and mouse macrophages (Mak PA et al. 2002). The induction of all four mRNAs was greatly attenuated in macrophages derived from LXR α/β-/- mice (Mak PA et al. 2002). Cell reporter assays suggest that the LXR response elements (LXRE) in the multienhancer regions ME.1 and ME.2, which confer tissue-specific expression in macrophages and adipocytes (Shih SJ et al. 2000), are necessary for the expression of this gene cluster (Mak PA et al. 2002). These secreted apolipoproteins regulate lipid transport and catabolism.
Inputs: LXR:RXR + LXR ligand + APOC4 gene
Outputs: LXR:RXR:LXR ligand:APOC4 gene
Location: nucleoplasm
Where:
  LXR:RXR:LXR ligand:APOC4 gene = complex of LXR:RXR, LXR ligand, APOC4 gene
Evidence (PubMed): 12032151, 10893248

Reaction 30: Expression of APOC4 regulated by NR1H2 or NR1H3
The APOC4 gene is transcribed to yield mRNA and the mRNA is translated to yield protein.
Ligand-activated liver X receptors (LXRα, NR1H3 and LXRβ NR1H2) induce expression of a cluster of apolipoprotein genes APOE, APOC1, APOC2 and APOC4 in both human and mouse macrophages (Mak PA et al. 2002). The induction of all four mRNAs was greatly attenuated in peritoneal macrophages derived from LXR α/β-/- mice (Mak PA et al. 2002). Cel reporter assays suggest that the LXR response elements (LXRE) in the multienhancer regions ME.1 and ME.2, which confer tissue-specific expression in macrophages and adipocytes (Shih SJ et al. 2000), are necessary for the expression of this gene cluster (Mak PA et al. 2002). These secreted apolipoproteins regulate lipid transport and catabolism.
Inputs: APOC4 gene [nucleoplasm]
Outputs: APOC4 [extracellular region]
Activators (+): LXR:RXR:LXR ligand:APOC4 gene [nucleoplasm]
Evidence (PubMed): 12032151, 10893248

Reaction 31: LXR binds the ABCG5 gene
Cell-based and in vivo studies using mice showed that the ATP-binding cassette (ABC) transporters Abcg5 and Abcg8 genes are direct targets of the oxysterol-activated liver X receptor alpha (LXRα or NR1H3) and LXRβ (NR1H2) (Repa JJ et al. 2002; Berge KE et al. 2000). The LXR agonist T0901317 markedly upregulated mRNA levels of Abcg5 and Abcg8 in the small intestine and liver of wild type (WT), but not NR1H3 or NR1H3/H2- knockout mice (Repa JJ et al. 2002; van der Veen et al. 2007). Further, treatment with T0901317 increased fecal neutral sterol excretion from WT, but not Abcg5-/- mice (Plösch T et al. 2006). These data suggest that in the intestine, activation of NR1H2,3 leads to the upregulation of the transmembrane transporters ABCG5 and ABCG8 resulting in decreased intestinal sterol absorption. The human ABCG5 and ABCG8 genes, each with 13 exons, are located next to each other in a head-to-head configuration on chromosome 2p21 (Remaley AT et al. 2002). Their start codons are separated by a 374-bp intergenic region, which is highly conserved among several species. Using a reporter construct, the intergenic region was found to act as a bidirectional promoter (Remaley AT et al. 2002). Through elaborate deletion studies, two LXR response elements (LXRE) were identified in intronic regions of the human ABCG8 gene to confer sterol regulation of ABCG5 and ABCG8 genes (Back SS et al. 2013). Electrophoretic mobility shift (EMSA) and chromatin immunoprecipitation (ChIP) assays demonstrated the binding of NR1H3 to these LXRE regions in the nuclei of human liver cancer HepG2 cells (Back SS et al. 2013).
In mammalian cells, ABCG5 and ABCG8 form heterodimers that limit absorption of dietary sterols in the intestine and promote cholesterol elimination from the body through hepatobiliary secretion (Berge KE et al. 2000; Graf GA et al. 2002, 2003; reviewed by Yu XH et al. 2014). Consistent with these functions, ABCG5 and ABCG8 are expressed almost exclusively on the brush border membranes of enterocytes and in the canalicular membranes of hepatocytes (Yu XH et al. 2014). ABCG5 and ABCG8 mutations are responsible for sitosterolemia, a genetic disorder in which patients accumulate cholesterol and plant sterols in the circulation and are at increased risk for premature cardiovascular disease (Berge KE et al. 2000; Lee MH et al. 2001).
Inputs: LXR:RXR + LXR ligand + ABCG5 gene
Outputs: NR1H2,3:RXR:NR1H2,3 ligand:ABCG5 gene
Location: nucleoplasm
Where:
  NR1H2,3:RXR:NR1H2,3 ligand:ABCG5 gene = complex of LXR:RXR, LXR ligand, ABCG5 gene
Evidence (PubMed): 12208867, 16614371, 24252657, 11901146, 14504269, 17088263, 11138003, 12150943, 23790976, 11099417

Reaction 32: Expression of ABCG5 regulated by NR1H2,3
The ATP-binding cassette (ABC) transporter 5 (ABCG5) gene is transcribed to yield mRNA and the mRNA is translated to yield protein. In mammalian cells, ABCG8 and ABCG5 form obligate heterodimers that limit absorption of dietary sterols in the intestine and promote cholesterol elimination from the body through hepatobiliary secretion (Berge KE et al. 2000; Graf GA et al. 2002, 2003; reviewed by Yu XH et al. 2014). Consistent with these functions, ABCG5 and ABCG8 are expressed almost exclusively on the brush border membranes of enterocytes and in the canalicular membranes of hepatocytes (Yu XH et al. 2014). ABCG5 and ABCG8 mutations are responsible for sitosterolemia, a genetic disorder in which patients accumulate cholesterol and plant sterols in the circulation and are at increased risk for developing premature cardiovascular disease (Berge KE et al. 2000; Lee MH et al. 2001). In the pathogenesis of cholesterol gallstone disease, the upregulation of ABCG5 and ABCG8 in gallstone patients, possibly mediated by increased NR1H3 (LXRα), may contribute to the cholesterol supersaturation of bile (Jiang ZY et al. 2008). As shown in mice, both Abcg8 and Abcg5 are target genes of the liver X receptor α (LXRα, NR1H3) and LXRβ (NR1H2) (Repa JJ et al. 2002; van der Veen et al. 2007). The synthetic LXR agonist, T0901317, markedly upregulated Abcg5 and Abcg8 mRNA levels in the small intestine and liver of wild type but not NR1H3 knockout mice (Repa JJ et al. 2002; van der Veen et al. 2007; Yu L et al. 2003). The human ABCG8 and ABCG5 genes, each with 13 exons, are located next to each other in a head-to-head configuration on chromosome 2p21 (Remaley AT et al. 2002). Their start codons are separated by a 374-bp intergenic region, which is highly conserved among several species (Remaley AT et al. 2002). This intergenic region acts as a bidirectional promoter, and harbors potential binding sites for hepatocyte nuclear factor 4α (HNF4α), liver receptor homolog 1 (LRH1) and GATA transcription factors (Remaley AT et al. 2002; Sumi K et al. 2007; Freeman LA et al. 2004). Regarding sterol/LXRs regulation of ABCG5, electrophoretic mobility shift (EMSA) and chromatin immunoprecipitation (ChIP) assays demonstrated the binding of NR1H3 to two intronic regions of the human ABCG8 gene to confer NR1H3-mediated regulation in human liver carcinoma HepG2 cells (Back SS et al. 2013).
Inputs: ABCG5 gene [nucleoplasm]
Outputs: ABCG5 [plasma membrane]
Activators (+): NR1H2,3:RXR:NR1H2,3 ligand:ABCG5 gene [nucleoplasm]
Evidence (PubMed): 12601003, 18007013, 12208867, 24252657, 11901146, 14504269, 17403900, 17088263, 12150943, 23790976, 11099417, 15121760

Reaction 33: LXR binds the PLTP gene
Phospholipid transfer protein (PLTP) gene expression can be transcriptionally activated by liver X receptors (LXRα (NR1H3) and LXRβ (NR1H2)) that belong to the nuclear receptor superfamily (Mak PA et al. 2002; Cao G et al. 2002; Laffitte BA et al. 2003). NR1H2 and NR1H3 act as cellular sensors of sterol levels and are transcriptionally activated by oxidized forms of cholesterol, oxysterols (Janowski BA et al. 1996). Synthetic LXR agonists, T0901317 or GW3965, induced the expression of PLTP in various tissues of mice in a coordinate manner with known LXR target genes (Cao G et al. 2002; Laffitte BA et al. 2003). PLTP expression was also highly induced by LXR (NR1H2 and NR1H3) and retinoid X receptor (RXR) agonists in murine peritoneal and human THP-1 macrophages (Mak PA et al. 2002; Laffitte BA et al. 2003). The ability of synthetic and oxysterol ligands to regulate PLTP mRNA in macrophages and liver was lost in animals lacking both NR1H3 (LXRα) and NR1H2 (LXRβ), confirming the critical role of these receptors (Laffitte BA et al. 2003). Once activated, NR1H2 or 3 recognize an LXR response element (LXRE) sequence containing a variant direct-repeat-4 (DR4) motif in the promoter regions of target genes. The PLTP promoter contains a high-affinity LXRE that was found to bind NR1H3:RXR heterodimers in vitro, and was activated by NR1H3:RXR in transient-transfection studies (Mak PA et al. 2002; Laffitte BA et al. 2003).
In addition to NR1H2 or NR1H3, PLTP expression is regulated by other nuclear receptor RXR heterodimers, including peroxisome proliferator-activated receptor α (PPARα):RXR and farnesoid X receptor (FXR):RXR (Mak PA et al. 2002; Tu AY & Albers JJ 2001).
Inputs: LXR:RXR + LXR ligand + PLTP gene
Outputs: LXR:RXR:LXR ligand:PLTP gene
Location: nucleoplasm
Where:
  LXR:RXR:LXR ligand:PLTP gene = complex of LXR:RXR, LXR ligand, PLTP gene
Evidence (PubMed): 12177004, 12454263, 11473048, 12612088, 8878485
Next: step 34

Reaction 34: Expression of PLTP regulated by NR1H2 or NR1H3
The phospholipid transfer protein (PLTP) gene is transcribed to yield mRNA and the mRNA is translated to yield protein. PLTP is implicated in cholesterol and phospholipid transfer from triglyceride-rich lipoproteins to HDL during lipolysis by lipoprotein lipase, and in HDL remodeling (formation of β-HDL and large HDL) (Albers JJ et al. 2012; Jiang XC 2018). Beyond its impact on lipoprotein metabolism, PLTP has been reported to modulate inflammation and immune responses (Audo R et al. 2018). PLTP is expressed ubiquitously (Day JR et al. 1994). The highest expression levels in human tissues were observed in ovary, thymus, placenta, and lung (Day JR et al. 1994). Taking into account the organ size involved, liver and small intestine appear to be important sites of PLTP expression (Day JR et al. 1994; Jiang XC et al. 2012). It was also shown that PLTP is highly expressed in macrophages and in atherosclerotic lesions suggesting a potential role for this enzyme in lipid-loaded macrophages (Desrumaux CM et al. 2003; O'Brien KD et al. 2003; Laffitte BA et al. 2003; Vikstedt R et al. 2007). PLTP produced by macrophages may contribute to the optimal function of the ABCA1-mediated cholesterol efflux from macrophages to HDL (Oram JF et al. 2003; Lee-Rueckert M et al. 2006). PLTP is a direct target gene of liver X receptors (LXRα (NR1H3) and LXRβ (NR1H2)) which form functional heterodimers with the retinoid X receptor (RXR) (Laffitte BA et al. 2003; Mak PA et al. 2002; Cao G et al. 2002). NR1H2 & NR1H3 act as cellular sensors of sterol levels and are transcriptionally activated by oxidized forms of cholesterol, oxysterols (Janowski BA et al. 1996). LXR agonists induced the expression of PLTP in various tissues of mice treated with synthetic LXR agonists, T0901317 or GW3965, in a coordinate manner with known LXR target genes (Cao G et al. 2002; Laffitte BA et al. 2003). PLTP expression was also highly induced by LXR (NR1H2 and NR1H3) and retinoid X receptor (RXR) agonists in murine peritoneal and human THP-1 macrophages (Mak PA et al. 2002; Laffitte BA et al. 2003). Regulation of PLTP by NR1H2 or NR1H3 ligands was abolished in animals or cells lacking both NR1H3 (LXRα) and NR1H2 (LXRβ) (Laffitte BA et al. 2003). Further, administration of the synthetic NR1H2, NR1H3 ligand T0901317 to mice elevated HDL cholesterol and phospholipid and generated enlarged HDL particles that were enriched in cholesterol, ApoAI, ApoE, and phospholipid (Cao G et al. 2002). This occured alongside with the increased plasma PLTP activity and liver PLTP mRNA levels (Cao G et al. 2002). Similar findings were reported for the regulation of PLTP levels in vivo by another synthetic NR1H2, NR1H3 ligand GW3965 (Laffitte BA et al. 2003). These data suggest that NR1H2, NR1H3 and their ligands may modulate plasma lipoprotein metabolism through control of PLTP activity (Laffitte BA et al. 2003; Mak PA et al. 2002; Cao G et al. 2002).
The gene expression of PLTP can be also regulated by other members of the nuclear receptor family of transcription factors: farnesoid X receptor (FXR), and peroxisome proliferator-activated receptor α (PRARα ) (Laffitte BA et al. 2003; Mak PA et al. 2002; Tu AY & Albers JJ 2001).
Inputs: PLTP gene [nucleoplasm]
Outputs: PLTP [extracellular region]
Activators (+): LXR:RXR:LXR ligand:PLTP gene [nucleoplasm]
Where:
  PLTP = any of PLTP-1, PLTP-2
Evidence (PubMed): 12454263, 14559902, 11473048, 12835223, 29438986, 22897926, 12612088, 21736953, 12177004, 8132678, 12730304, 29565987, 17900150, 16687660, 8878485

Reaction 35: LXR binds the CETP gene
Cholesteryl ester transfer protein (CETP) transfers cholesteryl esters from high density lipoprotein particles to triglyceride-rich lipoproteins for subsequent clearance by the liver. CETP expression can be transcriptionally activated by liver X receptors (LXRα (NR1H3) and LXRβ (NR1H2)) that belong to the nuclear receptor superfamily of ligand-activated transcription factors. Activation of NR1H2,3 induced expression via an LXR response element (LXRE) consisting of 2 hexanucleotide sequences separated by 4 intervening bases (an LXRE of the DR4 type) in the CETP promoter (Luo Y & Tall AR 2000), which may be more responsive to NR1H3 (LXRα) rather than NR1H2 (LXRβ) (Honzumi S et al. 2010). Treatment with T0901317, a synthetic agonist of NR1H2, 3, increased CETP mRNA levels in human liver carcinoma HepG2 cells by approximately 220%, while NR1H3 silencing markedly diminished the increased expression of CETP (Shimada A et al. 2016). It should be noted that CETP is not expressed in the mouse or rat (it is a pseudogene in these species, Hogarth CA et al. 2003), so studies of LXR-mediated regulation of CETP and its effects have been performed in human, hamster, and non-human primates (Groot PHE, et al. 2005).
Inputs: CETP gene + LXR:RXR + LXR ligand
Outputs: LXR:RXR:LXR ligand:CETP gene
Location: nucleoplasm
Where:
  LXR:RXR:LXR ligand:CETP gene = complex of CETP gene, LXR:RXR, LXR ligand
Evidence (PubMed): 26984517, 16024916, 12798933, 20494359, 10683381
Next: step 36

Reaction 36: Expression of CETP regulated by NR1H2 or NR1H3
The CETP gene is transcribed to yield mRNA and the mRNA is translated to yield protein. CETP expression can be transcriptionally activated by liver X receptors (LXRα (NR1H3) and LXRβ (NR1H2)) that belong to the nuclear receptor superfamily of ligand-activated transcription factors. Activation of NR1H2,3 induced expression via an LXR response element (LXRE) consisting of 2 hexanucleotide sequences separated by 4 intervening bases (an LXRE of the DR4 type) in the CETP promoter (Luo Y & Tall AR 2000), which may be more responsive to LXRα rather than LXRβ (Honzumi S et al. 2010). Treatment with T0901317, a synthetic agonist of NR1H2,3, increased CETP mRNA levels in human liver carcinoma HepG2 cells by approximately 220%, while NR1H3 silencing markedly diminished the increased expression of CETP (Shimada A et al. 2016). It should be noted that CETP is not expressed in the mouse or rat (it is a pseudogene in these species, Hogarth CA et al. 2003) so studies of LXR-mediated regulation of CETP have been performed in human, hamster, and non-human primates (Groot PHE, et al. 2005).
Inputs: CETP gene [nucleoplasm]
Outputs: CETP [extracellular region]
Activators (+): LXR:RXR:LXR ligand:CETP gene [nucleoplasm]
Evidence (PubMed): 26984517, 16024916, 12798933, 20494359, 10683381

Reaction 37: LXR binds the APOD gene
Apolipoprotein D (APOD) is an atypical apolipoprotein that belongs to the lipocalin family, and is expressed by a wide variety of cells and tissues (Drayna D et al. 1986). The liver X receptor α (LXRα, NR1H3) and LXRβ (NR1H2) were found to regulate the expression of the APOD gene in cultured cells and in vivo (Hummasti S et al. 2004; Lai C-J et al. 2017). Synthetic LXR agonist treatment of mouse adipocytes (3T3-L1 cells) and human umbilical vein endothelial cells (HUVECs) resulted in increased mRNA and protein levels of APOD (Hummasti S et al. 2004; Lai C-J et al. 2017). An LXR response element (LXRE) was identified in the human APOD gene promoter, and binding of LXRα (NR1H3):RXRa heterodimers was demonstrated by electrophoretic mobility shift assay (EMSA) and luciferase cell reporter assay (Hummasti S et al. 2004). Mice treated with synthetic LXR agonists exhibited increased APOD mRNA levels in adipose tissue, skeletal muscle and cerebellum, but not liver (Hummasti S et al. 2004; Repa JJ et al. 2007). In humans, APOD is found in the plamsa, associated with high-density lipoprotein (HDL), and polymorphisms have been linked to metabolic disease. APOD has also been suggested to be neuroprotective (Pascua-Maestro R et al 2019).
Inputs: APOD gene + LXR:RXR + LXR ligand
Outputs: LXR:RXR:LXR ligand:APOD gene
Location: nucleoplasm
Where:
  LXR:RXR:LXR ligand:APOD gene = complex of APOD gene, LXR:RXR, LXR ligand
Evidence (PubMed): 3453108, 18160655, 14703507, 28842423, 30687015
Next: step 38

Reaction 38: Expression of APOD regulated by NR1H2 or NR1H3
The apolipoprotein D (APOD) gene is transcribed to yield mRNA and the mRNA is translated to yield protein. APOD is an atypical apolipoprotein that belongs to the lipocalin family, and is expressed by a wide variety of cells and tissues (Drayna D et al. 1986). The liver X receptor α (LXRα, NR1H3) and LXRβ (NR1H2) were found to regulate the expression of the APOD gene in cultured cells and in vivo (Hummasti S et al. 2004; Lai C-J et al. 2017). Synthetic LXR agonist treatment of mouse adipocytes (3T3-L1 cells) and human umbilical vein endothelial cells (HUVECs) resulted in increased mRNA and protein levels of APOD (Hummasti S et al. 2004; Lai C-J et al. 2017). An LXR response element (LXRE) was identified in the human APOD gene promoter, and binding of LXRα (NR1H3):RXRa heterodimers was demonstrated by electrophoretic mobility shift assay (EMSA) and luciferase cell reporter assay (Hummasti S et al. 2004). Mice treated with synthetic LXR agonists exhibited increased APOD mRNA levels in adipose tissue, skeletal muscle and cerebellum, but not liver (Hummasti S et al. 2004; Repa JJ et al. 2007). In humans, APOD is found in the plamsa, associated with high-density lipoprotein (HDL), and polymorphisms have been linked to metabolic disease. APOD has also been suggested to be neuroprotective (Pascua-Maestro R et al 2019).
Inputs: APOD gene [nucleoplasm]
Outputs: APOD [extracellular region]
Activators (+): LXR:RXR:LXR ligand:APOD gene [nucleoplasm]
Evidence (PubMed): 3453108, 18160655, 14703507, 28842423, 30687015

Reaction 39: LXR binds the APOE gene
Apolipoprotein E (APOE), a 34-kD glycoprotein, is involved in lipoprotein clearance by serving as a ligand for the low-density lipoprotein (LDL) receptor family. APOE is primarily lipidated via the ATP-binding cassette transporter A1 (ABCA1), and both are under transcriptional regulation by the liver X receptor α (LXRα or NR1H3) and LXRβ (NR1H2) (Laffitte BA et al. 2001; Beyea MM et al. 2007). The ligand-activated NR1H2 and NR1H3, whose natural ligands are oxysterols, function as obligate heterodimers with retinoid X receptor (RXR) to regulate the expression of target genes through binding to LXR response elements (LXREs) within the regulatory region of their target genes. Both NR1H2:RXRα and NR1H3 :RXRα heterodimers were reported to regulate APOE transcription directly through interaction with conserved LXREs found within tissue-specific enhancer regions (multienhancers ME.1 and ME.2) that confer APOE expression in adipose tissue and macrophages (Shih SJ et al. 2000; Laffitte BA et al. 2001). A low-affinity LXRE was also found in the promoter region of the APOE gene (Laffitte BA et al. 2001). Further, oxysterol-binding protein related protein 1S (ORP1S) was shown to associate with NR1H2 and NR1H3 in the nucleus (Lee S et al. 2012). ORP1S promoted the binding of the receptors to LXREs and specifically enhanced NR1H2,3-dependent transcription of APOE via the ME.1 and ME.2 of the APOE gene (Lee S et al. 2012).
Inputs: LXR:RXR + LXR ligand + APOE gene
Outputs: LXR:RXR:LXR ligand:APOE gene
Location: nucleoplasm
Where:
  LXR:RXR:LXR ligand:APOE gene = complex of LXR:RXR, LXR ligand, APOE gene
Evidence (PubMed): 12032151, 10893248, 22728266, 11149950, 17186944
Next: step 40

Reaction 40: Expression of APOE regulated by NR1H2 or NR1H3
The apolipoprotein E (APOE) gene is transcribed to yield mRNA and the mRNA is translated to yield protein. APOE, a 34-kD glycoprotein, is involved in lipoprotein clearance by serving as a ligand for the low-density lipoprotein (LDL) receptor family. APOE is primarily lipidated via the ATP-binding cassette transporter 1 (ABCA1), and both are under transcriptional regulation by the liver X receptor α (LXRα or NR1H3) and LXRβ (NR1H2) whose natural ligands are oxysterols such as 24(S),25-epoxycholesterol (24(S),25-epoxy) (Laffitte BA et al. 2001; Beyea MM et al. 2007). The endogenous and synthetic agonists of NR1H2 or NR1H3 increased expression of APOE in human and murine macrophages, and murine adipocytes but not in liver (Laffitte BA et al. 2001; Mak PA et al 2002; Beyea MM et al. 2006). This tissue-specific regulation is conferred by the presence of LXR response elements (LXREs) in multienhancer regions ME.1 and ME.2 downstream of the APOE gene that are revealed only in adipose tissue and macrophages (Shih SJ et al. 2000). In addition, ligand-activated NR1H2 and NR1H3 lead to a dramatic increase in APOE mRNA and protein expression as well as secretion of APOE in a human astrocytoma cell line (CCF-STTG1 cells) to impact cholesterol efflux (Liang Y et al. 2004; Abildayeva K et al. 2006). In the central nervous system, APOE is considered a major apoprotein acceptor for the efflux of cholesterol in the formation of high-density lipoprotein (HDL)-like particles necessary for intercellular lipid trafficking, and is implicated in various neurodegenerative diseases, such as Alzheimer’s (reviewed in Hirsch-Reinshagen V & Wellington CL 2007).
Inputs: APOE gene [nucleoplasm]
Outputs: apoE [extracellular region]
Activators (+): LXR:RXR:LXR ligand:APOE gene [nucleoplasm]
Evidence (PubMed): 12032151, 10893248, 17495608, 16524875, 11149950, 14720212, 17186944

Members (44): ABCA1, ABCG1, ABCG5, ABCG8, AGO1, AGO2, AGO3, AGO4, APOC1, APOC2, APOC4, APOD, APOE, ARL4C, CETP, EEPD1, EP300, GPS2, HDAC3, KDM1A, KDM1B, KDM3A, KDM4A, MIR144, MIR26A1, MIR26A2, MIR26B, MIR33A, MIR33B, MIR613, MOV10, NCOA1, NCOR1, NCOR2, NR1H2, NR1H3, PLTP, RXRA, RXRB, TBL1X, TBL1XR1, TNRC6A, TNRC6B, TNRC6C